Pentafunctional AROM polypeptide (gene (REFSEQ) PENTAFUNCTIONAL AROM POLYPEPTIDE, UniProt C4JYG6, HMDBP12907)

Organism: Uncinocarpus reesii 1704
EC: 4.2.3.4, 2.5.1.19, 2.7.1.71, 4.2.1.10, 1.1.1.25
Specific function: The AROM polypeptide catalyzes 5 consecutive enzymatic reactions in prechorismate polyaromatic amino acid biosynthesis.
Domains: SKI (PF01202), Shikimate_dh_N (PF08501), DHQ_synthase (PF01761), DHquinase_I (PF01487), EPSP_synthase (PF00275), SDH_C (PF18317)

Pathways
Biosynthesis of amino acids (map01230); Biosynthesis of secondary metabolites (map01110); chorismate biosynthesis; Phenylalanine, tyrosine and tryptophan biosynthesis (map00400)

Associated metabolites
D-Erythrose

Gene Ontology
Biological process: cellular amino acid biosynthetic process; aromatic amino acid family biosynthetic process; chorismate biosynthetic process
Cellular component: cytoplasm
Molecular function: metal ion binding; ATP binding; shikimate kinase activity; 3-dehydroquinate dehydratase activity; 3-dehydroquinate synthase activity; 3-phosphoshikimate 1-carboxyvinyltransferase activity; shikimate 3-dehydrogenase (NADP+) activity

References
PMID 19717792